Organisms with evidence: Petunia x hybrida
Source: PlantCyc 17.0

Reactions in order:
1. UDP-α-D-galactose + kaempferol <=> H+ + UDP + kaempferol 3-O-β-D-galactoside (EC 2.4.1.234)
   enzyme: kaempferol 3-O-β-D-galactosyltransferase [Petunia x hybrida], encoded by F3GalTase; inhibited by 2-(3-benzoylphenyl)-3,5,7-trihydroxychromen-4-one; evidence: PMID 10567367. Note: An enzyme catalyzing the galactosylation of flavonols was identified in pollen of Petunia x hybrida. The protein was purified, subjected to proteolytic digestion and the obtained peptides used for N-terminal sequencing. The sequences were utilized searching a Petunia pollen cDNA library. The cDNA encoding the flavonol galactosyltransferase (F3GalTase) was identified, cloned and recombinant expressed in Escherichia coli. The F3GalTase was shown to catalyze the forward and reverse reaction with comparable efficiency in dependence of the catalyzing conditions such as pH and substrate availability. F3GalTase catalyzed the formation of kaempferol 3-O-β-D-galactoside from kaempferol and quercetin 3-galactoside from quercetin accepting only UDP-α-D-galactose as sugar donor. The recombinant enzyme was likewise efficient in catalyzing the reverse reaction, i.e. the formation of kaempferol from kaempferol 3-O-β-D-galactoside and quercetin from quercetin 3-galactoside when UDP was provided as sugar acceptor. The recombinant enzyme catalyzed both steps with exceptional high efficiency and attained almost virtual catalytic perfection. The F3GalTase was invariably expressed in the pollen indicating its essential role in modifying flavonols for pollen fertility and tube growth.
2. UDP-α-D-glucose + kaempferol 3-O-β-D-galactoside => kaempferol 3-O-β-D-glucosylgalactoside + UDP + H+ (EC 2.4.1)
   enzyme: kaempferol 3-O-β-D-galactoside-2"-O-glucosyltransferase [Petunia x hybrida], gene not recorded (protein flavonol 3-O-β-D-galactoside-2"-O-glucosyltransferase); inhibited by Cu2+, Zn2+; evidence: PMID 7630971. Note: The enzymatic activity catalyzing the glucosylation of flavonol 3-O-galactosides in the 2"-position was identified in cell-free pollen extracts of CMF (conditional male fertility) and wild type Petunia x hybrida. The flavonol 3-O-β-D-galactoside-2"-O-glucosyltransferase (F3Gal2"GT) catalyzed the formation of the pollen-specific diglycosides kaempferol 3-O-β-D-glucosylgalactoside and quercetin 3-O-β-D-glucosylgalactoside from kaempferol 3-O-β-D-galactoside and quercetin 3-galactoside, respectively. There is some indication that the F3Gal2"GT might be membrane associated because activity could only be retained when using the detergent Triton X-100 in the cell-free pollen extract. Fluorescence microscopy indicated that the formed flavonol diglycosides accumulate in the pollen cytoplasm.

Genes (1): F3GalTase

The pathway described above is: kaempferol diglycoside biosynthesis (pollen-specific)

Identifier: PWY-7191
Pathway class: Flavonol Biosynthesis
Linked pathways: kaempferol -> flavonol biosynthesis
Expected taxonomic range: Magnoliopsida
References: PMID 12244218, 7630971, 12231878, 11607312, 10567367

Summary:
Male fertility in Petunia has been found to be linked to the formation of specific flavonols that only occur and accumulate in the gametophyte of the plant [PMID 12244218]. The flavonol diglycosides kaempferol 3-O-β-D-glucosylgalactoside and quercetin 3-O-β-D-glucosylgalactoside are the only flavonoids found in wild-type Petunia x hybrida pollen [PMID 7630971]. Conditional male fertility (CMF) observed in plants with suppressed chalcone synthase gene expression describes a condition where viable pollen are formed but are unable to germinate and start tube growth. The anthers of such plants are devoid of the flavonol diglycosides found in wild-type plants. The arrested development can be rescued by adding external flavonols, i.e. kaempferol and quercetin which restores the normal development of the pollen [PMID 12231878]. The biochemical complementation overcomes the self-cross blockage in the pollen and is working at very low, micromolar concentrations of the flavonols [PMID 11607312]. Two enzyme activities have been found which in a sequential manner glycosylate the aglycones to form the corresponding flavonol-3-O-glucosylgalactoside. The flavonol 3-O-galactosyltransferase (F3GalTase) catalyzing the formation of flavonol 3-O-galactosides has been identified in Petunia pollen, cloned and recombinant expressed in Escherichia coli. The recombinant F3GalTase shows remarkable high catalytic activities in both the forward and reverse direction and comes close to virtual catalytic perfection [PMID 10567367]. It had been previously shown that F3GalTase precedes the glucosylation step which completes the flavonol-3-O-glucosylgalactoside biosynthesis in pollen. The flavonol 3-O-galactoside-2"-O-glucosyltransferase (F2"GT) only acts on either kaempferol 3-O-β-D-galactoside (this pathway) or quercetin 3-galactoside (see quercetin diglycoside biosynthesis (pollen-specific)) producing the flavonol glucosylgalactoside which have been shown to accumulate in the pollen cytoplasm [PMID 7630971]. Based upon the experimental data a model for the reproductive role of the pollen-specific flavonol glucosylgalctoside biosynthesis was suggested [PMID 7630971]. It was proposed that the flavonol aglycone formation is compartmentally separated from the flavonol glucosylgalactoside biosynthesis. The flavonol aglycones are produced in the tapetum and internalized through an unknown mechanism in the pollen where they are glycosylated to form the flavonol glucosylgalactoside. Through this process the polar, chemical active and smaller molecules are converted to bulkier, chemical less active and more water-soluble molecules. Either the flavonol galactosyltransferase and/or the flavonol 3-galactoside glucosyltransferase [PMID 7630971] are associated in a way with the pollen membrane to further the uptake of the flavonol aglycones. The flavonol glucosylgalctosides are then formed and accumulate in the pollen cytoplasm. The dual activity of the flavonol 3-O-β-D-galactosyltransferase might be responsible to maintain an enzymatically controlled pool of pollen reproduction active flavonols and pollen reproduction inactive flavonol diglycosides. However, this model does not solve the findings that neither flavonol aglycones (the active principle) nor flavonol 3-O-galactosides can be found in wild-type Petunia pollen. It cannot be ruled out at this point that despite of the lack of experimental evidence the flavonol glucosylgalactosides are the active components for pollen fertility or trigger an unknown signal to initiate this process. Hence, further research is necessary to resolve the remaining problems.
